The Sea Anemone Peptide Toxin Class 4 (SHTX) Family (TC 8.B.15)

Transporter Classification Database family. Class 8: Accessory Factors Involved in Transport; subclass 8.B: Ribosomally synthesized protein/peptide toxins/agonists that target channels and carriers. 4 transport systems.

8.B.15.1.1  Sea anemone Class 4 toxin, SHTX-1/SHTX-2 (targets K+ channels in synamptosomal membranes)
  Example: SHTX-1 of Stichodactyla haddoni (P0C7W7) [Sea anemones]
  Protein: P0C7W7 - Kappa-stichotoxin-Shd1a/kappa-stichotoxin-Shd1b - Stichodactyla haddoni (Saddle carpet anemone) (Haddon's sea anemone) - Secreted
  PMIDs: 18243416

8.B.15.1.2  Homostoxin-Hdu1a (peptide U-SHTX-Sdd1) of 29 aas
  Example: Homostoxin of Homostichanthus duerdeni
  Protein: C0HJB4 - U-homostoxin-Hdu1a - Homostichanthus duerdeni (Sea anemone) (Stichodactyla duerdeni) - Secreted

8.B.15.1.3  Precursor protein UG (U-actitoxin-Ugr1c; U-AITX-Ugr1c; AnmTX Ugr) of 162 aas and 1 N-terminal TMS. Pi-AnmTX Ugr 9a-1: affects the ASIC3 channel (ACCN3) and produces analgesic effects. It produces a reversible inhibitory effect on both the transient and the sustained current of human ASIC3 channels expressed in X. laevis oocytes. It completely blocks the transient component (IC50=10 µM) and partially (48%) inhibits the amplitude of the sustained component (IC50=1.44 µM). Using in vivo tests in mice, it reverses inflammatory and acid-induced pain (Osmakov et al. 2013). The NMR structure is known (5LAH_A).
  Example: UG of Urticina grebelnyi
  Protein: R4ZCU1 - Precursor protein UG - Urticina grebelnyi (Painted anemone) - 1 TMS - Secreted
  Structures: 2LZO

8.B.15.1.4  Delta-atitoxin of 233 aas and 1 N-terminal TMS followed by 6 short repeat sequences. It inhibits voltage-gated Na+ channels. It and other sea urchin peptides can also modulate the functions of the TRPV1 and TRPA1 channels (Kolesova et al. 2023).
  Example: Antheopsis maculata (Sea anemone)
  Protein: P69929 - Delta-actitoxin-Amc1a - Antheopsis maculata (Sea anemone) - 1 TMS - Secreted